Protein: Shc1 (src homology 2 domain-containing transforming protein C1)
Species: Mus musculus
Database: PhosphoSitePlus regulatory sites
Protein type: Adaptor/scaffold; Apoptosis; Mitochondrial; Motility/polarity/chemotaxis
UniProt: P98083

Modified sites with a known effect (9):
- S36 phosphorylation: TPPEELPsPSASSLG | function: intracellular localization; phosphorylation | process: apoptosis, altered; apoptosis, induced; transcription, inhibited; transcription, altered | note: induced by cisplatin | PMID 15930121; 16487929; 17077388; 18174162; 19060130; 20547441
- K81 acetylation: AGGRLGPkGEPGKAA | function: intracellular localization; activity, inhibited; phosphorylation | note: SIRT2-mediated repression of p66Shc phosphorylation/activation, SIRT2 regulates oxidative stres,  accelerate ageing-induced vascular remodelling, ; induces phosphorylation at S36 | PMID 28137876; 37377116
- S139 phosphorylation: EEWTRHGsFVNKPTR | function: molecular association, regulation | protein binding: PTP-PEST (induced) | note: binding to PTPN12 down-regulates insulin-induced ERK activation | PMID 12052829
- Y239 phosphorylation: EEPPDHQyYNDFPGK | function: molecular association, regulation; phosphorylation | process: cell motility, induced; cell motility, altered | protein binding: GRB2 (induced) | note: angiogenesis;  required for ErbB2- and TGFB mediated tumor metastasis to the lungs.; metastatic spread of tumors; required for migration and invasion of ERB2-expressing cells | PMID 18273058; 23277357
- Y240 phosphorylation: EPPDHQYyNDFPGKE | function: molecular association, regulation; phosphorylation | process: cell motility, induced; cell motility, altered | protein binding: GRB2 (induced) | note: angiogenesis;  required for ErbB2- and TGFB mediated tumor metastasis to the lungs.; metastatic spread of tumors; required for migration and invasion of ERB2-expressing cells | PMID 18273058; 23277357
- Y313 phosphorylation: ELFDDPSyVNIQNLD | function: molecular association, regulation; phosphorylation | process: cell motility, induced; cell motility, altered; apoptosis, inhibited | protein binding: GRB2 (induced) | note: required for ErbB2- and TGFB mediated tumor metastasis to the lungs.; metastatic spread of tumors; required for migration and invasion of ERB2-expressing cells | PMID 18273058; 23277357
- Y349 phosphorylation: EEPPDHQyYNDFPGK | function: activity, induced; molecular association, regulation; phosphorylation | process: cell differentiation, altered; cell growth, induced | protein binding: GRB2 (induced) | note: Shc3F breast tumor growth was significantly delayed, and display a significant increase in VEGF protein | PMID 11713219; 12101399; 14576154; 15930121; 24837366
- Y350 phosphorylation: EPPDHQYyNDFPGKE | function: activity, induced; molecular association, regulation; phosphorylation | process: cell differentiation, altered; cell growth, induced | protein binding: GRB2 (induced) | note: Shc3F breast tumor growth was significantly delayed, and display a significant increase in VEGF protein | PMID 11713219; 12101399; 14576154; 15930121; 24837366
- Y423 phosphorylation: ELFDDPSyVNIQNLD | function: activity, induced; molecular association, regulation; phosphorylation | process: cell differentiation, altered; apoptosis, induced; cell growth, induced | protein binding: GRB2 (induced); SHIP (induced) | note: Shc3F breast tumor growth was significantly delayed, and display a significant increase in VEGF protein; in vitro and in vivo | PMID 11713219; 12101399; 14576154; 15930121; 20697350; 24837366; 9083021
